# NADPH oxidase 3 (gene NOX3, UniProt Q9HBY0, HMDBP08222, locus 6q25.3); also called GP91-3, MOX-2, Mitogenic oxidase 2, gp91phox homolog 3

Organism: Homo sapiens
EC: 1.6.3.-
Location: Membrane; Multi-pass membrane protein (Potential)
General function: Involved in oxidoreductase activity
Specific function: NADPH oxidase which constitutively produces superoxide upon formation of a complex with CYBA/p22phox. Plays a role in the biogenesis of otoconia/otolith, which are crystalline structures of the inner ear involved in the perception of gravity
Domains: FAD_binding_8 (PF08022), Ferric_reduct (PF01794), NAD_binding_6 (PF08030)

## Pathways
Thyroid hormone synthesis (SMP00716); Tyrosine metabolism (map00350)

## Associated metabolites
Chloride ion; FAD; NADPH

## Gene Ontology
Component: integral to membrane; intrinsic to membrane; membrane part; membrane; cell part
Function: cation binding; iron ion binding; electron carrier activity; fad or fadh2 binding; oxidoreductase activity; adenyl nucleotide binding; binding; catalytic activity; transition metal ion binding; metal ion binding; ion binding; nucleoside binding; purine nucleoside binding
Process: metabolic process; oxidation reduction

## References
PMID 14574404, PMID 15824103, PMID 11376945, PMID 10974555, PMID 15181005